Isatin
Rattus norvegicus, Comparative Toxicogenomics Database, MeSH D007510

Interactions in context:
- [AKR1B8 protein co-treated with NADP] affects the reduction of Isatin (PMID 18845131)
- Isatin inhibits the reaction [Trinitrobenzenesulfonic Acid results in decreased expression of IL10] (PMID 24316276)
- Isatin inhibits the reaction [Trinitrobenzenesulfonic Acid results in increased expression of MPO] (PMID 24316276)
- Isatin inhibits the reaction [Trinitrobenzenesulfonic Acid results in increased expression of PTGS2] (PMID 24316276)
- Isatin inhibits the reaction [Trinitrobenzenesulfonic Acid results in increased expression of TNF] (PMID 24316276)

Effects on cell and tissue processes:
- Isatin inhibits the reaction [Trinitrobenzenesulfonic Acid results in decreased glutathione biosynthetic process], in Intestinal Mucosa (PMID 24316276)
- Isatin inhibits the reaction [Trinitrobenzenesulfonic Acid results in increased glutathione peroxidase activity], in Intestinal Mucosa (PMID 24316276)
- Isatin inhibits the reaction [Trinitrobenzenesulfonic Acid results in decreased superoxide dismutase activity], in Intestinal Mucosa (PMID 24316276)
